Automatic matches of the figure's words to Homo sapiens gene names (unchecked): LDHA, ADH5

Caption: Metabolic engineering strategies for redistributing the carbon flux to 2,3-BD by manipulating NADH levels. 2,3-BD is an NADH-dependent product; the NADH availability and its proportion in the active form play important roles in 2,3-BD production. But NADH oxidase catalyzes the oxidation of NADH to NAD+. Lactate, one of the main by-products, competes with 2,3-BD for pyruvate as a metabolic intermediate and NADH as a cofactor. To block a pathway that competitively consumes NADH and to redirect carbon flux towards 2,3-BDO production, the NADH oxidase was disrupted by insertion of a formate dehydrogenase gene fdh, and then the pathway to lactate was blocked using the insertional mutation technique to disrupt the lactate dehydrogenase gene ldhA. (3-PGA 3-Phosphate glyceraldehyde, 1,3-BPG 1,3-Bisphosphoglycerate, Red arrows, oxidation of NADH to NAD+; Green arrows, reduction of NAD+ to NADH; , blocking the pathway; The blue dotted box, introducing extrinsic pathway)
Paper: Metabolic engineering of Bacillus subtilis for redistributing the carbon flux to 2,3-butanediol by manipulating NADH levels. Taowei Yang, et al. Biotechnol Biofuels. 2015;8:129. PMC4549875, F1
Pathway figure: Metabolic engineering strategies for redistributing the carbon flux to 2,3-BD by manipulating NADH levels
